Enzyme: Transferred to 2.7.11.26
EC 2.7.1.135
Class: Transferases > Transferring phosphorus-containing groups > Phosphotransferases with an alcohol group as acceptor

[Comment]
Transferred entry: [tau-protein] kinase. Now EC 2.7.11.26, tau-protein kinase

[History]
EC 2.7.1.135 created 1990, deleted 2005
